Transaldolase A (talA, b2464, UniProt P0A867)

Organism: Escherichia coli K-12 MG1655
EC: 2.2.1.2
Location: Cytoplasm (Probable)
General function: Involved in catalytic activity
Specific function: Transaldolase is important for the balance of metabolites in the pentose-phosphate pathway

Reactions:
D-Sedoheptulose 7-phosphate + D-Glyceraldehyde 3-phosphate <=> beta-D-Fructose 6-phosphate + D-Erythrose 4-phosphate

Metabolites:
beta-D-Fructose 6-phosphate; D-Erythrose 4-phosphate; D-Glyceraldehyde 3-phosphate; D-Sedoheptulose 7-phosphate; Fructose 6-phosphate

Gene Ontology:
Component: cell part; cytoplasm; intracellular part
Function: catalytic activity; transaldolase activity; transferase activity; transferase activity, transferring aldehyde or ketonic groups
Process: alcohol metabolic process; carbohydrate metabolic process; glucose catabolic process; glucose metabolic process; hexose metabolic process; metabolic process; monosaccharide metabolic process; pentose-phosphate shunt; primary metabolic process; small molecule metabolic process

References:
PMID 9278503, PMID 16738553, PMID 9205837